Organism: Aliivibrio fischeri (strain ATCC 700601 / ES114) (Vibrio fischeri)

Sub-pathway: (S)-dihydroorotate from bicarbonate
Step 2 of 3: Aspartate carbamoyltransferase catalytic subunit, gene pyrB (VF_0406), UniProt Q5E7U5, EC 2.1.3.2
  carbamoyl phosphate + L-aspartate = N-carbamoyl-L-aspartate + phosphate + H(+) [RHEA:20013]
  Function: Catalyzes the condensation of carbamoyl phosphate and aspartate to form carbamoyl aspartate and inorganic phosphate, the committed step in the de novo pyrimidine nucleotide biosynthesis pathway.
  Evidence for the pathway: by sequence model
Step 3 of 3: Dihydroorotase, gene pyrC (VF_A0412), UniProt Q5E0G4, EC 3.5.2.3
  (S)-dihydroorotate + H2O = N-carbamoyl-L-aspartate + H(+) [RHEA:24296]
  Cofactors: Zn(2+)
  Evidence for the pathway: by sequence model

Sub-pathway: orotate from (S)-dihydroorotate (quinone route)
Step 1 of 1: Dihydroorotate dehydrogenase (quinone), gene pyrD (VF_1285), UniProt Q5E5B6, EC 1.3.5.2
  (S)-dihydroorotate + a quinone = orotate + a quinol [RHEA:30187]
  Cofactors: FMN
  Location: Cell membrane; Peripheral membrane protein
  Function: Catalyzes the conversion of dihydroorotate to orotate with quinone as electron acceptor.
  Evidence for the pathway: by sequence model

Sub-pathway: UMP from orotate
Step 2 of 2: Orotidine 5'-phosphate decarboxylase, gene pyrF (VF_1755), UniProt Q5E3Z6, EC 4.1.1.23
  orotidine 5'-phosphate + H(+) = UMP + CO2 [RHEA:11596]
  Evidence for the pathway: by sequence model

Pathway: UMP biosynthesis via de novo pathway (pyrimidine metabolism) in Aliivibrio fischeri (strain ATCC 700601 / ES114) (Vibrio fischeri).
